Organism: Clostridium botulinum (strain Hall / ATCC 3502 / NCTC 13319 / Type A)

Member: Cobyric acid synthase, gene cobQ (CBO0914), UniProt A5I0A5
  Function: Catalyzes amidations at positions B, D, E, and G on adenosylcobyrinic A,C-diamide. NH(2) groups are provided by glutamine, and one molecule of ATP is hydrogenolyzed for each amidation.
  Evidence for the pathway: by sequence model

Sub-pathway: cob(II)yrinate a,c-diamide from sirohydrochlorin (anaerobic route)
Step 6 of 10: Cobalt-precorrin-5B C(1)-methyltransferase, gene cbiD (CBO0936), UniProt A5I0C8, EC 2.1.1.195
  Co-precorrin-5B + S-adenosyl-L-methionine = Co-precorrin-6A + S-adenosyl-L-homocysteine [RHEA:26285]
  Function: Catalyzes the methylation of C-1 in cobalt-precorrin-5B to form cobalt-precorrin-6A.
  Evidence for the pathway: by sequence model

Sub-pathway: adenosylcobalamin from cob(II)yrinate a,c-diamide
Step 7 of 7: Adenosylcobinamide-GDP ribazoletransferase, gene cobS (CBO0821), UniProt A5I013, EC 2.7.8.26
  alpha-ribazole + adenosylcob(III)inamide-GDP = adenosylcob(III)alamin + GMP + H(+) [RHEA:16049]
  alpha-ribazole 5'-phosphate + adenosylcob(III)inamide-GDP = adenosylcob(III)alamin 5'-phosphate + GMP + H(+) [RHEA:23560]
  Cofactors: Mg(2+)
  Location: Cell membrane; Multi-pass membrane protein
  Evidence for the pathway: by sequence model

Pathway: adenosylcobalamin biosynthesis (cofactor biosynthesis) in Clostridium botulinum (strain Hall / ATCC 3502 / NCTC 13319 / Type A).
